Relations of Homo sapiens SCAF8 in Comparative Toxicogenomics Database, through Pathway Commons
Pathway Commons computed the links between genes from records about chemicals. Many just mean that two genes share a chemical or a treatment in the cited papers.

SCAF8 has its state changed by OGA.
SCAF8 is affected by CH-223191 [PMID 28655636]; FR900359 [PMID 37730182]; N(alpha)-methyl-L-tryptophan [PMID 31054353]; aristolochic acid A [PMID 33212167]; benzo[a]pyrene diol epoxide I [PMID 19150397]; bisphenol A [PMID 25181051, 36232920]; caffeine [PMID 35688186]; cyclosporin A [PMID 20106945, 25562108]; dicrotophos [PMID 28302478]; enzyme inhibitor [PMID 23301498]; formaldehyde [PMID 20655997]; ivermectin [PMID 32959892]; ochratoxin A [PMID 22124623]; ribonucleotide; sodium arsenite [PMID 29319823]; testosterone [PMID 33359661]; trichostatin A [PMID 28542535]; urethane [PMID 28818685]; valproic acid [PMID 25979313, 28001369].